A human disease entry

Genes:
- CACNA1A (calcium voltage-gated channel subunit alpha1 A)

Name of this disease: Hemiconvulsion-hemiplegia-epilepsy syndrome
KEGG disease H01808
Category: Nervous system disease

Hemiconvulsion-hemiplegia-epilepsy (HHE) syndrome is a rare condition involving sudden and prolonged unilateral seizures in infancy and early childhood, followed by hemiplegia. The prolonged focal motor seizure usually occurs during the course of a febrile illness and is followed by hemiplegia ipsilateral to the side of convulsions. Although hemiplegia is usually permanent, it may disappear in about 20% of cases. Some patients with familial hemiplegic migraine and manifesting the S218L mutation in CACNA1A were reported to experience severe attacks with unilateral cerebral edema after trivial head trauma. It has shown that CACNA1A associate with HHE and familial hemiplegic migraine, and suggested that similar pathogenic mechanisms may underlie these two disorders.

Classification:
- Human diseases in ICD-11 classification > 08 Diseases of the nervous system > Epilepsy or seizures > 8A62  Epileptic encephalopathies

Comment:
- See also H00775 Familial or sporadic hemiplegic migraine.

Cross-references:
- ICD-11: 8A62.Y

References:
- Auvin S et al. Hemiconvulsion-hemiplegia-epilepsy syndrome: current understandings. Eur J Paediatr Neurol 16:413-21 (2012) doi:10.1016/j.ejpn.2012.01.007
- Bhat RY et al. Hemiconvulsion-hemiplegia-epilepsy syndrome: clinical course and neuroradiological features in a 20-month-old girl. BMJ Case Rep 2014:bcr2013203482 (2014) doi:10.1136/bcr-2013-203482
- Yamazaki S et al. Hemiconvulsion-hemiplegia-epilepsy syndrome associated with CACNA1A S218L mutation. Pediatr Neurol 45:193-6 (2011) doi:10.1016/j.pediatrneurol.2011.04.010
